AnkD, Pyridoxal-phosphate dependent enzyme (MITE MITE0000139; uniprot A0A397HQN2, genpept RHZ63463.1)

Organism: Aspergillus thermomutatus (Neosartorya pseudofischeri)

Reaction 1: other
  N=C(N)NCCC[C@@H]1NC(=O)/C(=C/c2ccc(O)c(O)c2)NC1=O => N=C(N)NCCC[C@@H]1NC(=O)C(=Cc2ccc(O)c(OCC[C@H](N)C(=O)O)c2)NC1=O [intermediate]
  reaction SMARTS: [#7:1]=[#6:2](-[#7:4]-[#6:5]-[#6:6]-[#6:7]/[#6@:8]1-[#6:23](=[#8:24])-[#7:22]-[#6:12](=[#6:13]-[#6:14]2:[#6:21]:[#6:19](-[#8:20]):[#6:17](-[#8:18]):[#6:16]:[#6:15]:2)-[#6:10](=[#8:11])-[#7:9]-1)-[#7:3]>>[#7:1]=[#6:2](-[#7:4]-[#6:5]-[#6:6]-[#6:7]\[#6@:8]1-[#6:23](=[#8:24])-[#7:22]-[#6:12](=[#6:13]-[#6:14]2:[#6:21]:[#6:19](-[#8:20]-[#6]-[#6]-[#6@@](-[#6](-[#8])=[#8])\[#7]):[#6:17](-[#8:18]):[#6:16]:[#6:15]:2)-[#6:10](=[#8:11])-[#7:9]-1)-[#7:3]
  Rhea 80251
  evidence: Heterologous expression; doi:10.1038/s41589-022-01246-6

References: doi:10.1038/s41589-022-01246-6